# SLC9B2
Organism: Homo sapiens

Complexes listed under this subunit:
SLC9B2 x2 [PDB; PDB:7b4l, PDB:9quw, PDB:7b4m, PDB:9qub]